RAF1-CNK1 complex, RAS stimulated

Organism: Homo sapiens

Subunits
Connector enhancer of kinase suppressor of ras 1 (CNKSR1, UniProt Q969H4). May function as an adapter protein or regulator of Ras signaling pathways.
RAF proto-oncogene serine/threonine-protein kinase (RAF1, UniProt P04049), EC 2.7.11.1. Involved in the transduction of mitogenic signals from the cell membrane to the nucleus. Part of the Ras-dependent signaling pathway from receptors to the nucleus. Protects cells from apoptosis mediated by STK3